MARCKSL1: innate immunity interactions
Curated in InnateDB. Organism: Homo sapiens.

- Complex of 17 interactors (physical association). anti tag coimmunoprecipitation, epithelial cell, embryonic kidney cell line, PMID 21827211
- MARCKSL1 interacts with ELAVL1 (physical association; MARCKSL1 rna). anti bait coimmunoprecipitation, epithelial cell, cervical cancer cell line, PMID 19322201